Seco-cholestanes

SwissLipids class SLM:000501261.
Parent class: Cholestane derivatives
ChEBI: CHEBI:36818
Lipid structures in the class: 23